Organism: Bacillus pumilus (strain SAFR-032)

Sub-pathway: D-glyceraldehyde 3-phosphate and acetaldehyde from 2-deoxy-alpha-D-ribose 1-phosphate
Step 1 of 2: Phosphopentomutase, gene deoB (BPUM_2081), UniProt A8FET4, EC 5.4.2.7
  2-deoxy-alpha-D-ribose 1-phosphate = 2-deoxy-D-ribose 5-phosphate [RHEA:27658]
  alpha-D-ribose 1-phosphate = D-ribose 5-phosphate [RHEA:18793]
  Cofactors: Mn(2+)
  Location: Cytoplasm
  Evidence for the pathway: by sequence model
Step 2 of 2: Deoxyribose-phosphate aldolase, gene deoC (BPUM_3587), UniProt A8FJ14, EC 4.1.2.4
  2-deoxy-D-ribose 5-phosphate = D-glyceraldehyde 3-phosphate + acetaldehyde [RHEA:12821]
  Location: Cytoplasm
  Evidence for the pathway: by sequence model

Pathway: 2-deoxy-D-ribose 1-phosphate degradation (carbohydrate degradation) in Bacillus pumilus (strain SAFR-032).
